Curated chemical-gene interactions, Comparative Toxicogenomics Database
Organism: organism not stated

Effects on cell and tissue processes:
- the compound results in decreased cell chemotaxis (PMID 8875279)

Compound: Cefotaxime (MeSH D002439)
